Operon: ywcB to ywcA operon
Species: Bacillus subtilis 168
Database: SubtiWiki

Genes in order:
1. ywcB (BSU_38230): unknown
2. ywcA (BSU_38240): unknown

Sigma factor: sigE
